Potential mechanisms of Sirt1 in microglial activation and/or neuropathic pain
Histone deacetylases: the critical enzymes for microglial activation involved in neuropathic pain. Yi Ding, et al. Front Pharmacol. 2025;16(NA). PMC11922887, F3

The potential mechanisms of Sirt1 in microglial activation and/or neuropathic pain. Sirt1 can be positively regulated by the AMPK and PPARδ pathways, as well as by Arc, but can be negatively regulated by JNK signaling and specific miRNAs (e.g., miR-210 and miR-155). Sirt1 governs excessive microglial activation by deacetylating p65 at lysine 310, thereby suppressing NF-κB activity. Additionally, Sirt1 can shift the microglial phenotype toward the M2 state by modulating ROS-mediated NLRP3 inflammasome signaling and the NF-κB/NLRP3 pathway. Furthermore, Sirt1 activates the PGC-1α/Nrf2 and Sonic hedgehog (Shh)/GLI family zinc finger-1 (Gli-1) signaling pathways to inhibit microglial activation. Additionally, Sirt1 can inhibit the release of HMGB1, which in turn suppresses the activation of the TLR4/MyD88/NF-κB signaling pathway

Candidate Homo sapiens genes, from OCR of the figure and alias matching: NLRP3, SIRT1, ARC, SHH, GLI1, HMGB1, TLR4, MYD88
